Organism: Saccharomyces cerevisiae S288C
EC: 2.4.1.131
General function: protein glycosylation
Specific function: Required for N-linked oligosaccharide assembly. Has a role in the last step of the synthesis of the Man(5)GlcNAc(2)-PP-dolichol core oligosaccharide on the cytoplasmic face of the endoplasmic reticulum.

## Pathways
N-Glycan biosynthesis (PW002501); N-Glycan biosynthesis (ec00510)

## Reactions
(Mannosyl)3-(N-acetylglucosaminyl)2-diphosphodolichol + Guanosine diphosphate mannose => (Mannosyl)5-(N-acetylglucosaminyl)2-diphosphodolichol + Guanosine diphosphate + hydron

## Metabolites
Guanosine diphosphate mannose; Guanosine diphosphate; hydron; (Mannosyl)3-(N-acetylglucosaminyl)2-diphosphodolichol; (Mannosyl)5-(N-acetylglucosaminyl)2-diphosphodolichol

## Gene Ontology
Function: dolichol-linked oligosaccharide biosynthetic process; oligosaccharide-lipid intermediate biosynthetic process; protein glycosylation; alpha-1,2-mannosyltransferase activity; GDP-Man:Man3GlcNAc2-PP-Dol alpha-1,2-mannosyltransferase activity; integral component of membrane; endoplasmic reticulum membrane

Protein: GDP-Man:Man(3)GlcNAc(2)-PP-Dol alpha-1,2-mannosyltransferase (ALG11, YNL048W, UniProt P53954); also called Alpha-1,2-mannosyltransferase ALG11, Asparagine-linked glycosylation protein 11, Glycolipid 2-alpha-mannosyltransferase